Relations of Homo sapiens DMAP1 in Comparative Toxicogenomics Database, through Pathway Commons
Pathway Commons computed the links between genes from records about chemicals. Many just mean that two genes share a chemical or a treatment in the cited papers.

DMAP1 has its expression controlled by INS [PMID 28628672].
DMAP1 is affected by (-)-epigallocatechin 3-gallate [PMID 22079256]; 17beta-estradiol [PMID 31614463]; 2,3,7,8-tetrachlorodibenzodioxine [PMID 21354282, 23152189]; 3-isobutyl-1-methyl-7H-xanthine [PMID 28628672]; CGP 52608 [PMID 28238834]; FR900359 [PMID 37730182]; aristolochic acid A [PMID 33212167]; atrazine [PMID 22378314]; benzo[a]pyrene [PMID 27901495]; bisphenol A [PMID 28628672, 31601247]; caffeine [PMID 35688186]; coumarin [PMID 35688186]; dexamethasone [PMID 28628672]; dimethyl sulfoxide [PMID 24834073]; doxorubicin [PMID 29803840]; indometacin [PMID 28628672]; methylmercury chloride [PMID 28001369]; potassium chromate [PMID 22079256].
DMAP1 is in a complex with RORA.